Reaction: 2 oxidized [2Fe-2S]-[putidaredoxin] + (+)-6-endo-hydroxycamphor + H2O = 2 reduced [2Fe-2S]-[putidaredoxin] + (1R,4R)-camphor + O2
Not balanced or not checked.
Compounds:
- oxidized [2Fe-2S]-[putidaredoxin] (MNXM1090840; rheaG:14157)
- (+)-6-endo-hydroxycamphor (MNXM741766; chebi:64787), C10H16O2, charge 0, SMILES CC1(C)[C@H]2CC(=O)[C@]1(C)[C@H](O)C2
- H2O (WATER; mnx:WATER), H2O, charge 0, SMILES [H]O[H]
- reduced [2Fe-2S]-[putidaredoxin] (MNXM1090841; rheaG:14158)
- (1R,4R)-camphor (MNXM732948; chebi:15396), C10H16O, charge 0, SMILES CC1(C)[C@@H]2CC[C@@]1(C)C(=O)C2
- O2 (MNXM735438; chebi:15379), O2, charge 0, SMILES O=O

The same reaction in each source database:
- Rhea: 2 reduced [2Fe-2S]-[putidaredoxin] + (1R,4R)-camphor + O2 + 2 H(+) = (+)-6-endo-hydroxycamphor + 2 oxidized [2Fe-2S]-[putidaredoxin] + H2O

Names: (+)-camphor 6-endo-hydroxylase
EC numbers: 1.14.15.10 ((+)-camphor 6-endo-hydroxylase)
Source identifiers: Rhea 33047
MetaNetX MNXR166829
